superoxide dismutase (EC 1.15.1.1): catalytic mechanism

Copper-zinc superoxide dimutase (CuZnSOD) catalyses the disproportionation of superoxide into dioxygen and hydrogen peroxide. In higher organisms, superoxide anions are produced as an occasional byproduct during the one-electron reduction of dioxygen in respiration and photosynthesis. Superoxides are also produced by macrophages as a part of the immune response. Excess amounts of superoxides can inactivate enzymes with iron-sulphur clusters and can lead to the formation of highly oxidising species that can damage cellular constituents. Therefore, organisms must have ways to regulate the concentration of superoxide concentrations. Many Gram-negative bacterial pathogens also possess CuZnSOD to counteract the phagocyte superoxide burst from their hosts.
Reference protein: Superoxide dismutase [Cu-Zn], SOD1 (P00445) of Saccharomyces cerevisiae (strain ATCC 204508 / S288c) (Baker's yeast)
Reaction: 2 superoxide (CHEBI:18421) + 2 hydron (CHEBI:15378) => hydrogen peroxide (CHEBI:16240) + dioxygen (CHEBI:15379)

Catalytic residues:
- His72 (His71 in PDB 2jcw chain A, CATH 2.60.40.200): metal ligand
- Asp84 (Asp83 in PDB 2jcw chain A, CATH 2.60.40.200): metal ligand
- His81 (His80 in PDB 2jcw chain A, CATH 2.60.40.200): metal ligand
- His121 (His120 in PDB 2jcw chain A, CATH 2.60.40.200): metal ligand
- His64 (His63 in PDB 2jcw chain A, CATH 2.60.40.200): hydrogen bond acceptor, hydrogen bond donor, metal ligand, proton acceptor, proton donor
- Arg144 (Arg143 in PDB 2jcw chain A, CATH 2.60.40.200): electrostatic stabiliser, hydrogen bond donor
- His47 (His46 in PDB 2jcw chain A, CATH 2.60.40.200): metal ligand
- His49 (His48 in PDB 2jcw chain A, CATH 2.60.40.200): metal ligand

Mechanism proposal 1 (rating 3 of 3): Based on crystal structures, a mechanism is proposed. Guided by the electrostatic channel, superoxide enters the active site, displaces a water molecule, forms a hydrogen bond with Arg143 and binds to the copper(II) ion. Bound superoxide reduces Cu(II) to Cu(I) with simultaneous breaking of the bond between His63 and the Cu(I) ion. Dioxygen is released and His63 is protonated by the solvent. Another superoxide enters the active site. Electron is transferred from Cu(I) to the superoxide and at the same time, two protons are transferred to the superoxides from protonated His63 and a water molecule, forming hydrogen peroxide. Cu(II) then moves to reform the histidine bridge. Zn(II) bound to His63 ND1 raises the pKa of NE2 to ~13, so that unliganded NE2 will always be protonated at physiological pH.
Step 1. In the resting state of the enzyme, there is a water coordinated to the copper, analogous to the final state of this step, save that the histidine in the resting state is negatively charged and bound to the copper II ion. The superoxide gives up its electron to the Copper II ion. Dioxygen, no longer charged and electrostatically attracted to Arg143, diffuses out of the active site channel, and it is replaced by a water molecule, which starts of as a oxonium and concurrently gives up its proton to the His63, which breaks the histidine bridge [PMID:10026301
Step 2. The second superoxide molecule enters the active site cavity, displaces a water molecule and hydrogen bonds with the protonated NE2 atom of His63 and a water molecule. A chain of water molecules can relay protons to the active site, replenishing those delivered to form peroxide. The neutral hydrogen peroxide is displaced from the active site by a water molecule to return the enzyme to its initial resting state
Chemical components: native state of cofactor regenerated, native state of enzyme regenerated, proton relay, electron transfer, cofactor used, coordination to a metal ion, proton transfer, radical termination
References: A Structure-Based Mechanism for Copper−Zinc Superoxide Dismutase†,‡ (PMID:10026301); Structure and mechanism of copper, zinc superoxide dismutase (PMID:6316150); The crystal structure of the monomeric human SOD mutant F50E/G51E/E133Q at atomic resolution. the enzyme mechanism revisited (PMID:10329151); Insights into the Role of the Unusual Disulfide Bond in Copper-Zinc Superoxide Dismutase (PMID:25433341); Diffuse binding of Zn2+to the denatured ensemble of Cu/Zn superoxide dismutase 1 (PMID:25685664); Electron transfer mechanism of catalytic superoxide dismutation via Cu(ii/i) complexes: evidence of cupric-superoxo/-hydroperoxo species. (PMID:27383660); Superoxide Dismutase from the Eukaryotic Thermophile Alvinella pompejana: Structures, Stability, Mechanism, and Insights into Amyotrophic Lateral Sclerosis (PMID:19063897)
